Initial steps of PR activation
Minireview: Role of Kinases and Chromatin Remodeling in Progesterone Signaling to Chromatin. Guillermo P. Vicent, et al. Mol Endocrinol.  November 1, 2010;24(11):2088-2098. PMC5417384, Fig. 1

Initial steps of PR activation. Progestins bind to cytoplasmic PR/ER complexes, anchored in the cell membrane by palmitoyl residues, and activate the Src/Ras/Erk pathway, leading to nuclear accumulation of activated pErk. The majority of PR is nuclear and associated with chaperones (Hsps). Upon binding of progestins, PR homodimers dissociate from chaperones, and a fraction of PR is phosphorylated by pErk, which also phosphorylates Msk1. A “PR-activated complex” composed of pPR/pErk/pMsk1 is formed. Progesterone induction also activates other kinase signaling pathways as Janus kinase (JAK)/Stat, phosphatidylinositol kinase (PI3K)/serine-threonine kinase (Akt), and Cdk2 (red asterisk).
